ModelSEED biochemistry: compounds

Obamegine (cpd03923): formula C36H40N2O6, charge 2, mass 596.0; SMILES COc1cc2c3cc1Oc1c(O)c(OC)cc4c1[C@@H](Cc1ccc(O)c(c1)Oc1ccc(cc1)C[C@@H]3[NH+](C)CC2)[NH+](C)CC4; InChIKey XGEAUXVPBXUBKN-WUFINQPMSA-P; synonyms (+)-Obamegine; Stepholine; KEGG C06513
Aromoline (cpd03924): formula C36H40N2O6, charge 2, mass 596.0; SMILES COc1cc2c3cc1Oc1cc4c(c(OC)c1O)CC[NH+](C)[C@@H]4Cc1ccc(cc1)Oc1cc(ccc1O)C[C@@H]3[NH+](C)CC2; InChIKey ZVVVPJJQRQNTAT-URLMMPGGSA-P; KEGG C06514
Magnoline (cpd03925): formula C36H42N2O6, charge 2, mass 596.0; SMILES COc1cc2c(cc1O)C(Cc1ccc(Oc3cc(CC4c5cc(O)c(OC)cc5CC[NH+]4C)ccc3O)cc1)[NH+](C)CC2; InChIKey FDABVSXGAMFQQH-UHFFFAOYSA-P; KEGG C06515
Cuskhygrine (cpd03931): formula C13H26N2O, charge 2, mass 224.0; SMILES C[NH+]1CCCC1CC(=O)CC1CCC[NH+]1C; InChIKey ZEBIACKKLGVLFZ-UHFFFAOYSA-P; synonyms Cuscohygrine; KEGG C06521; reaction: Cuskhygrine => 1-Methylpyrrolinium (rxn12077)
Gentianine (cpd03935): formula C10H9NO2, charge 0, mass 175.0; SMILES C=Cc1cncc2c1CCOC2=O; InChIKey DFNZYFAJQPLJFI-UHFFFAOYSA-N; KEGG C06525
Cupreine (cpd03939): formula C19H23N2O2, charge 1, mass 311.0; SMILES C=C[C@H]1C[NH+]2CCC1C[C@H]2[C@H](O)c1ccnc2ccc(O)cc12; InChIKey VJFMSYZSFUWQPZ-KBUGRDCFSA-O; KEGG C06530
alpha-Erythroidine (cpd03940): formula C16H20NO3, charge 1, mass 273.0; SMILES CO[C@H]1C=CC2=CC[NH+]3CC[C@@H]4COC(=O)C=C4[C@]23C1; InChIKey IXPDLJKEPLTCOU-FFSVYQOJSA-O; KEGG C06531
beta-Erythroidine (cpd03941): formula C16H20NO3, charge 1, mass 273.0; SMILES CO[C@H]1C=CC2=CC[NH+]3CCC4=C(CC(=O)OC4)[C@]23C1; InChIKey PXWINCSLFXUWBZ-BBRMVZONSA-O; KEGG C06532
Heroin (cpd03943): formula C21H24NO5, charge 1, mass 369.0; SMILES CC(=O)Oc1ccc2c3c1O[C@H]1[C@@H](OC(C)=O)C=C[C@H]4[C@@H](C2)[NH+](C)CC[C@@]341; InChIKey GVGLGOZIDCSQPN-PVHGPHFFSA-O; synonyms Diacetylmorphine; Diamorphine; KEGG C06534; MetaCyc CPD-23273
Physostigmine (cpd03944): formula C15H21N3O2, charge 0, mass 275.0; SMILES CNC(=O)Oc1ccc2c(c1)[C@]1(C)CCN(C)[C@@H]1N2C; InChIKey PIJVFDBKTWXHHD-HIFRSBDPSA-N; synonyms Antilirium; Calabarine; Erserine; Eserine; Esromiotin; Ezerin; Fysostigmin; Physostol; KEGG C06535; MetaCyc CPD-12048; reaction: Tryptamine => Physostigmine (rxn12126)
Reserpine (cpd03948): formula C33H41N2O9, charge 1, mass 608.0; SMILES COC(=O)[C@H]1[C@H]2C[C@@H]3c4[nH]c5cc(OC)ccc5c4CC[NH+]3C[C@H]2C[C@@H](OC(=O)c2cc(OC)c(OC)c(OC)c2)[C@@H]1OC; InChIKey QEVHRUUCFGRFIF-MDEJGZGSSA-O; synonyms apoplon; raudixin; reserpin; serpalan; serpasil; KEGG C06539; MetaCyc CPD-21281
Rescinnamine (cpd03949): formula C35H43N2O9, charge 1, mass 634.0; SMILES COC(=O)[C@H]1[C@H]2C[C@@H]3c4[nH]c5cc(OC)ccc5c4CC[NH+]3C[C@H]2C[C@@H](OC(=O)/C=C/c2cc(OC)c(OC)c(OC)c2)[C@@H]1OC; InChIKey SZLZWPPUNLXJEA-QEGASFHISA-O; KEGG C06540
Deserpidine (cpd03950): formula C32H39N2O8, charge 1, mass 578.0; SMILES COC(=O)[C@H]1[C@H]2C[C@@H]3c4[nH]c5ccccc5c4CC[NH+]3C[C@H]2C[C@@H](OC(=O)c2cc(OC)c(OC)c(OC)c2)[C@@H]1OC; InChIKey CVBMAZKKCSYWQR-WCGOZPBSSA-O; KEGG C06541
Veratridine (cpd03953): formula C36H52NO11, charge 1, mass 673.0; SMILES COc1ccc(C(=O)OC2CCC3(C)C4CCC5[C@]6(O)C[C@H](O)[C@@]7(O)C(C[NH+]8CC(C)CCC8[C@@]7(C)O)[C@]6(O)C[C@@]53O[C@]24O)cc1OC; InChIKey FVECELJHCSPHKY-YMGGHJJTSA-O; KEGG C06544
Conessine (cpd03954): formula C24H42N2, charge 2, mass 357.0; SMILES C[C@H]1[C@H]2CC[C@H]3[C@@H]4CC=C5C[C@@H]([NH+](C)C)CC[C@]5(C)[C@H]4CC[C@@]23C[NH+]1C; InChIKey GPLGAQQQNWMVMM-MYAJQUOBSA-P; synonyms Wrightine; KEGG C06545
Mescaline (cpd03955): formula C11H18NO3, charge 1, mass 212.0; SMILES COc1cc(CC[NH3+])cc(OC)c1OC; InChIKey RHCSKNNOAZULRK-UHFFFAOYSA-O; KEGG C06546; reaction: Dopamine <=> Mescaline (rxn12090)
Arsonoacetate (cpd03958): formula C2H3AsO5, charge -2, mass 182.0; SMILES O=C([O-])C[As](=O)([O-])O; InChIKey SIYRQHPXBLWQRE-UHFFFAOYSA-L; KEGG C06550; MetaCyc CPD-762; reaction: Arsonoacetate + Donor-H2 <=> Acetate + Arsenite + Acceptor (rxn20724)
Nystatin (cpd03979): formula C47H75NO17, charge 0, mass 925.0; SMILES CC1/C=C/C=C/CCC=CC=CC=CC=CC(OC2O[C@H](C)[C@@H](O)[C@H]([NH3+])[C@@H]2O)CC(O)C(C(=O)[O-])C(O)CC(=O)CC(O)C(O)CCC(O)CC(O)CC(O)CC(=O)OC(C)C(C)C1O; InChIKey ZDFDJJJGIRGMBE-AFARJNEBSA-N; KEGG C06572
Amphotericin B (cpd03980): formula C47H73NO17, charge 0, mass 923.0; SMILES C[C@@H]1[C@H](O)[C@@H](C)/C=C/C=C/C=C/C=C/C=C/C=CC=C[C@H](O[C@@H]2O[C@H](C)[C@@H](O)[C@H]([NH3+])[C@@H]2O)C[C@@H]2O[C@](O)(C[C@@H](O)C[C@@H](O)[C@H](O)CC[C@@H](O)C[C@@H](O)CC(=O)O[C@H]1C)C[C@H](O)[C@H]2C(=O)[O-]; InChIKey APKFDSVGJQXUKY-INPOYWNPSA-N; KEGG C06573; MetaCyc CPD-17211
epsilon-Caprolactam (cpd03997): formula C6H11NO, charge 0, mass 113.0; SMILES O=C1CCCCCN1; InChIKey JBKVHLHDHHXQEQ-UHFFFAOYSA-N; synonyms 2-azacycloheptanone; 2-oxohexamethylenimine; 2-perhydroazepinone; 6-aminocaproic acid lactam; 6-aminohexanoic acid cyclic lactam; 6-caprolactam; 6-hexanelactam; E-caprolactam; KEGG C06593; MetaCyc CPD-883; reaction: H2O + epsilon-Caprolactam <=> Epsilcapramine (rxn03657)
trans-1,3-Dichloropropene (cpd04013): formula C3H4Cl2, charge 0, mass 110.0; SMILES Cl/C=C/CCl; InChIKey UOORRWUZONOOLO-OWOJBTEDSA-N; synonyms 1,3-D, Dorlone; 1,3-Dichloropropene; 1,3-dichloropropene; 1,3-dichloropropylene; 3-D, DCP; 3-dichloropropylene; D-D 92; Di-Trapex CP; KEGG C06609, C18627; MetaCyc CPD-9112; reaction: H2O + trans-1,3-Dichloropropene <=> H+ + Cl- + trans-3-Chloro-2-propene-1-ol (rxn03668)
cis-1,3-Dichloropropene (cpd04014): formula C3H4Cl2, charge 0, mass 110.0; SMILES Cl/C=C\CCl; InChIKey UOORRWUZONOOLO-UPHRSURJSA-N; KEGG C06610; reaction: H2O + cis-1,3-Dichloropropene <=> H+ + Cl- + cis-3-Chloro-2-propene-1-ol (rxn03669)
DBP (cpd04047): formula C13H8Cl2O, charge 0, mass 250.0; SMILES O=C(c1ccc(Cl)cc1)c1ccc(Cl)cc1; InChIKey OKISUZLXOYGIFP-UHFFFAOYSA-N; synonyms 4,4'-Dichlorobenzophenone; KEGG C06643; reaction: DBP => DDA (rxn03776)
Clavamycin A (cpd04068): formula C16H22N4O9, charge 0, mass 413.0; SMILES [NH3+]C(C(=O)NC(C(=O)[O-])C(O)[C@H]1CN2C(=O)C[C@@H]2O1)C(O)[C@H]1CN2C(=O)C[C@@H]2O1; InChIKey SAFJOTXIKNUGOJ-LNWOBJSJSA-N; KEGG C06667
Valclavam (cpd04069): formula C14H23N3O6, charge 0, mass 329.0; SMILES CC(C)C([NH3+])C(=O)NC(C(=O)[O-])C(O)C[C@H]1CN2C(=O)C[C@@H]2O1; InChIKey YCGXMNQNHBKSKZ-JVYUANJDSA-N; KEGG C06668
2,4-Dichlorobenzoate (cpd04071): formula C7H3Cl2O2, charge -1, mass 189.0; SMILES O=C([O-])c1ccc(Cl)cc1Cl; InChIKey ATCRIUVQKHMXSH-UHFFFAOYSA-M; synonyms 2,4-Dichlorobenzoic acid; 2,4-dichlorobenzoic acid; KEGG C06670; MetaCyc CPD-18089; reaction: ATP + CoA + 2,4-Dichlorobenzoate <=> PPi + AMP + 2,4-Dichlorobenzoyl-CoA (rxn03751)
4-Carboxy-4'-sulfoazobenzene (cpd04074): formula C13H8N2O5S, charge -2, mass 304.0; SMILES O=C([O-])c1ccc(/N=N/c2ccc(S(=O)(=O)[O-])cc2)cc1; InChIKey IDPOSZGKQSRDFE-CCEZHUSRSA-L; KEGG C06673; reaction: ABEE + Sulfanilic acid <=> 4 H+ + 4-Carboxy-4'-sulfoazobenzene (rxn03589)
4-Hydroxyphthalate (cpd04081): formula C8H4O5, charge -2, mass 180.0; SMILES O=C([O-])c1ccc(O)cc1C(=O)[O-]; InChIKey MWRVRCAFWBBXTL-UHFFFAOYSA-L; KEGG C06680; reaction: H+ + 4-Hydroxyphthalate <=> CO2 + 3-Hydroxybenzoate (rxn03676)
Mitomycin (cpd04082): formula C15H18N4O5, charge 0, mass 334.0; SMILES CO[C@@]12[C@H](COC(N)=O)C3=C(C(=O)C(C)=C(N)C3=O)N1C[C@@H]1N[C@@H]12; InChIKey NWIBSHFKIJFRCO-WUDYKRTCSA-N; synonyms Mitomycin C; KEGG C06681
DL-Cycloserine (cpd04083): formula C3H6N2O2, charge 0, mass 103.0; SMILES [NH3+]C1CO[N-]C1=O; InChIKey DYDCUQKUCUHJBH-UHFFFAOYSA-N; KEGG C06682
Valinomycin (cpd04085): formula C54H90N6O18, charge 0, mass 1110.0; SMILES CC(C)C1NC(=O)[C@@H](C(C)C)OC(=O)[C@H](C(C)C)NC(=O)[C@H](C)OC(=O)[C@@H](C(C)C)NC(=O)[C@@H](C(C)C)OC(=O)[C@H](C(C)C)NC(=O)[C@H](C)OC(=O)[C@@H](C(C)C)NC(=O)[C@@H](C(C)C)OC(=O)[C@H](C(C)C)NC(=O)[C@H](C)OC1=O; InChIKey FCFNRCROJUBPLU-UYBNATROSA-N; KEGG C06684
Griseofulvin (cpd04087): formula C17H17ClO6, charge 0, mass 354.0; SMILES COC1=CC(=O)C[C@@H](C)[C@]12Oc1c(Cl)c(OC)cc(OC)c1C2=O; InChIKey DDUHZTYCFQRHIY-RBHXEPJQSA-N; synonyms amudane; fulvicin UF; polygris; KEGG C06686; MetaCyc CPD-17786; reaction: NADPH + H+ + Dehydrogriseofulvin <=> NADP + Griseofulvin (rxn43658)
Polyoxin B (cpd04093): formula C17H25N5O13, charge 0, mass 506.0; SMILES NC(=O)OCC(O)C(O)C([NH3+])C(=O)NC(C(=O)[O-])[C@H]1O[C@@H](n2cc(CO)c(=O)[nH]c2=O)[C@H](O)[C@@H]1O; InChIKey YFZNSPMAOIVQRP-KHZLDBTCSA-N; KEGG C06692
Monensin (cpd04094): formula C36H61O11, charge -1, mass 669.0; SMILES CC[C@@]1([C@@H]2O[C@@H]([C@H]3O[C@@](O)(CO)[C@H](C)C[C@@H]3C)C[C@@H]2C)CC[C@H]([C@]2(C)CC[C@]3(C[C@H](O)[C@@H](C)[C@@H]([C@@H](C)[C@@H](OC)[C@H](C)C(=O)[O-])O3)O2)O1; InChIKey GAOZTHIDHYLHMS-KEOBGNEYSA-M; synonyms Monensin A; KEGG C06693
2-Oxazolidinone (cpd04096): formula C3H5NO2, charge 0, mass 87.0; SMILES O=C1NCCO1; InChIKey IZXIZTKNFFYFOF-UHFFFAOYSA-N; KEGG C06695
cis-1,2-Dihydroxy-1,2-dihydrodibenzothiophene (cpd04109): formula C12H10O2S, charge 0, mass 218.0; SMILES O[C@@H]1c2c(sc3ccccc23)C=C[C@@H]1O; InChIKey OOOXLVUNFHBSNL-UFBFGSQYSA-N; synonyms rel-(1R,2S)-1,2-dihydrodibenzo[b,d]thiophene-1,2-diol; KEGG C06721; MetaCyc CIS-12-DIHYDROXY-12-DIHYDRODIBENZOTHIO; ChEBI 16941; reaction: NAD + cis-1,2-Dihydroxy-1,2-dihydrodibenzothiophene => NADH + H+ + 1,2-Dihydroxydibenzothiophene (rxn03621)
1,2-Dihydroxydibenzothiophene (cpd04110): formula C12H8O2S, charge 0, mass 216.0; SMILES Oc1ccc2sc3ccccc3c2c1O; InChIKey VKHFOUIAKVUCEF-UHFFFAOYSA-N; synonyms dibenzo[b,d]thiophene-1,2-diol; dibenzothiophene-1,2-diol; KEGG C06722; MetaCyc 12-DIHYDROXYDIBENZOTHIOPHENE; ChEBI 17212; reaction: NAD + cis-1,2-Dihydroxy-1,2-dihydrodibenzothiophene => NADH + H+ + 1,2-Dihydroxydibenzothiophene (rxn03621)
alpha,beta-Didehydrotryptophan (cpd04119): formula C11H10N2O2, charge 0, mass 201.0; SMILES [NH3+]/C(=C\c1c[nH]c2ccccc12)C(=O)[O-]; InChIKey HXAJMKJPBQFASJ-UITAMQMPSA-N; synonyms (2Z)-2-azaniumyl-3-(1H-indol-3-yl)prop-2-enoate; KEGG C06732; MetaCyc ALPHABETA-DIDEHYDROTRYPTOPHAN; ChEBI 78216; reaction: O2 + L-Tryptophan => H2O2 + alpha,beta-Didehydrotryptophan (rxn03627)
PMSF (cpd04128): formula C7H7FO2S, charge 0, mass 174.0; SMILES O=S(=O)(F)Cc1ccccc1; InChIKey YBYRMVIVWMBXKQ-UHFFFAOYSA-N; synonyms Benzenemethanesulfonyl fluoride; Phenylmethanesulfonyl fluoride; phenylmethanesulfonyl fluoride; KEGG C06747; MetaCyc CPD-5541
Dutch liquid (cpd04132): formula C2H4Cl2, charge 0, mass 98.0; SMILES ClCCCl; InChIKey WSLDOOZREJYCGB-UHFFFAOYSA-N; synonyms 1,2-DCE; 1,2-DICHLOROETHANE; 1,2-Dichloraethan; 1,2-Dichloroethane; 1,2-dichloroethane; Aethylenchlorid; Aethylendichlorid; EDC; KEGG C06752; MetaCyc 12-DICHLOROETHANE; ChEBI 27789; reaction: H2O + Dutch liquid <=> H+ + Cl- + 2-Chloroethanol (rxn03596)
Nojirimycin (cpd04142): formula C6H13NO5, charge 0, mass 179.0; SMILES OC[C@H]1NC(O)[C@H](O)[C@@H](O)[C@@H]1O; InChIKey BGMYHTUCJVZIRP-GASJEMHNSA-N; synonyms 5-Amino-5-deoxy-D-glucopyranose; 5-amino-5-deoxy-D-galactopyranoside; 5-amino-5-deoxy-D-glucopyranose; KEGG C06763; MetaCyc 5-AMINO-5-DEOXY-D-GALACTOPYRANOSIDE, CPD-16889
Tetranactin (cpd04143): formula C44H72O12, charge 0, mass 792.0; SMILES CC[C@H]1C[C@@H]2CC[C@@H](O2)[C@@H](C)C(=O)O[C@H](CC)C[C@H]2CC[C@H](O2)[C@H](C)C(=O)O[C@@H](CC)C[C@@H]2CC[C@@H](O2)[C@@H](C)C(=O)O[C@H](CC)C[C@H]2CC[C@H](O2)[C@H](C)C(=O)O1; InChIKey NKNPHSJWQZXWIX-DCVDGXQQSA-N; KEGG C06764; MetaCyc CPD-25716
Hemine (cpd04145): formula C34H30ClFeN4O4, charge -2, mass 649.0; SMILES C=Cc1c(C)c2[n]3c1C=c1[nH]c(c(C=C)c1C)=Cc1c(C)c(CCC(=O)[O-])c([n]1[FeH2+3]3[Cl])C=c1[nH]c(c(C)c1CCC(=O)[O-])=C2; InChIKey MTPVJAMZSWIGLZ-HXFTUNQESA-K; synonyms Hemin; hemin; protohemin; KEGG C06767; MetaCyc CPD-11678
Trolamine (cpd04148): formula C6H16NO3, charge 1, mass 150.0; SMILES OCC[NH+](CCO)CCO; InChIKey GSEJCLTVZPLZKY-UHFFFAOYSA-O; synonyms Triethanolamine; triethanolamine; KEGG C06771; MetaCyc CPD0-2459; reaction: Trolamine <=> Acetaldehyde + Diethanolamine (rxn03683)
11-O-Demethylpradinone II (cpd04150): formula C24H15O11, charge -1, mass 479.0; SMILES Cc1cc2c(c(O)c1C(=O)[O-])-c1c(O)c3c(c(O)c1[C@H](O)[C@H]2O)C(=O)c1c(O)cc(O)cc1C3=O; InChIKey WPQNJCYILUYTQH-MBSDFSHPSA-M; KEGG C06773